KIF20A (Homo sapiens): relations recorded in PhosphoSitePlus

KIF20A has its phosphorylation controlled by AURKB [PMID 21712546, 23186163, 23312004, 23749302, 24656812, 27939310]; CDK1 [PMID 16565220, 16964243, 18220336, 18669648, 18691976, 19276368 and 29 more]; NEK6 [PMID 16565220, 19691289, 20860994, 21712546, 23186163, 23749302 and 4 more].